MNXR171787: reaction in the MetaNetX namespace

Reaction: 2 hydrogencarbonate (MNXM1094693) [side 1] + Mn(2+) (MNXM2255) [side 1] = 2 hydrogencarbonate (MNXM1094693) [side 2] + Mn(2+) (MNXM2255) [side 2]
Mass and charge balanced. Transport between compartments.
Compounds:
- hydrogencarbonate (MNXM1094693; chebi:17544), CHO3, charge -1, SMILES [H]OC(=O)[O-]
- Mn(2+) (MNXM2255; chebi:29035), Mn, charge 2, SMILES [Mn+2]

The same reaction in each source database:
- Rhea 62260: Mn(2+)(out) + 2 hydrogencarbonate(out) = Mn(2+)(in) + 2 hydrogencarbonate(in)
